Pathway figure: PI3K regulatory subunit gene PIK3R1 is under direct control of androgens and repressed in prostate cancer cells
Paper: The PI3K regulatory subunit gene PIK3R1 is under direct control of androgens and repressed in prostate cancer cells. Jennifer Munkley, et al. Oncoscience. 2015;2(9):755-764. PMC4606009, Figure 6
Text mining of the figure suggests these Homo sapiens genes: PIK3CB, PIK3R1, PIK3CA, AR, PIK3R3, PIK3R6, PIK3R5, AKT3, AKT1, PIK3CD, PIK3CG, AKT2, PIK3R4

Caption: Androgen receptor (AR) signalling and the PI3K pathway have been shown to regulate each other by reciprocal negative feedback in PTEN negative cells. We show that the PI3K regulatory subunit PIK3R1 (p85α) is a direct target of the AR which is rapidly repressed by androgens in prostate cancer cells. The data presented suggests a context-dependent regulatory mechanism whereby repression of the p85α protein by the AR results in destabilisation of the PI3K p110α catalytic subunit downstream PI3K pathway inhibition.
